# ZC3HAV1
Type: protein
Organism: Homo sapiens
Identifier: Q7Z2W4
Protein name: Zinc finger CCCH-type antiviral protein 1

Curated causal relations that act on it:
- GSK3B (Glycogen synthase kinase-3 beta) up-regulates the activity of ZC3HAV1 by phosphorylation at Ser267 (FLASASAsAERSCTP), Ser271 (ASASAERsCTPSPDQ), Ser257 (RDRFFQGsQEFLASA).
  Evidence (PMID 22514281; Homo sapiens): GSK3beta sequentially phosphorylated Ser 270, Ser 266, Ser 262, and Ser 257 of rat ZAP. Inhibition of GSK3β by inhibitor SB216763 or down-regulation of GSK3β by RNAi reduced the antiviral activity of Zinc-finger antiviral protein.
- TRIM25 (E3 ubiquitin/ISG15 ligase TRIM25) up-regulates the activity of ZC3HAV1 by ubiquitination.
  Evidence (PMID 28060952; Homo sapiens): Our data demonstrates that TRIM25 triggers ubiquitination of ZAP and enhances its antiviral activity through inhibition of viral translation, highlighting the importance of cofactors in the mechanisms of broadly antiviral proteins.